Ligand: FLRT1
Organism: Homo sapiens
Protein name: Leucine-rich repeat transmembrane protein FLRT1

Receptors in cell-cell communication lists:
ADGRL1 (Adhesion G protein-coupled receptor L1): listed by CellChatDB v2, CellPhoneDB v5, ConnectomeDB2025, ICELLNET v2, OmniPath ligrecextra; ADGRL signalling; cell-cell contact; Signaling by Fibronectin; ligand-receptor; Adhesion GPCR; inferred from the human pair; PMID 25728924, 34022279, 27091502, 35907405, 29100073, 31354411, 22405201
ADGRL3 (Adhesion G protein-coupled receptor L3): listed by CellChatDB v2, CellPhoneDB v5, ConnectomeDB2025, ICELLNET v2, OmniPath ligrecextra; ADGRL signalling; cell-cell contact; Signaling by Fibronectin; ligand-receptor; Adhesion GPCR; inferred from the human pair; PMID 25728924, 34022279, 27091502, 35907405, 29100073, 31354411, 22405201
UNC5B (Netrin receptor UNC5B): listed by CellChatDB v2, Cellinker (via LIANA), ConnectomeDB2025, NicheNet v2; UNC5 signalling; cell-cell contact; inferred from the human pair; PMID 27091502, 21673655, 26633812
UNC5D (Netrin receptor UNC5D): listed by CellChatDB v2, Cellinker (via LIANA), ConnectomeDB2025, NicheNet v2; UNC5 signalling; cell-cell contact; inferred from the human pair; PMID 27091502, 26633812
UNC5A (Netrin receptor UNC5A): listed by CellChatDB v2, Cellinker (via LIANA), NicheNet v2; UNC5 signalling; cell-cell contact; PMID 27091502
UNC5C (Netrin receptor UNC5C): listed by CellChatDB v2, ConnectomeDB2025, NicheNet v2; UNC5 signalling; cell-cell contact; inferred from the human pair; PMID 27091502, 26633812
ADGRL2 (Adhesion G protein-coupled receptor L2): listed by CellChatDB v2; ADGRL signalling; cell-cell contact; PMID 25728924, 34022279, 27091502, 35907405
FLRT1 (Leucine-rich repeat transmembrane protein FLRT1): listed by CellChatDB v2; FLRT signalling; cell-cell contact; PMID 27091502